Organism: Leifsonia xyli subsp. xyli (strain CTCB07)

Member: Bifunctional protein GlmU, gene glmU (Lxx17430), UniProt Q6ADP6, EC 2.7.7.23, 2.3.1.157
  alpha-D-glucosamine 1-phosphate + acetyl-CoA = N-acetyl-alpha-D-glucosamine 1-phosphate + CoA + H(+) [RHEA:13725]
  N-acetyl-alpha-D-glucosamine 1-phosphate + UTP + H(+) = UDP-N-acetyl-alpha-D-glucosamine + diphosphate [RHEA:13509]
  Cofactors: Mg(2+)
  Location: Cytoplasm
  Evidence for the pathway: by sequence model

Pathway: LPS lipid A biosynthesis (bacterial outer membrane biogenesis) in Leifsonia xyli subsp. xyli (strain CTCB07).
